Pathway figure: Molecular mechanism of MAHNP-DOX
Paper: Doxorubicin conjugated with a trastuzumab epitope and an MMP-2 sensitive peptide linker for the treatment of HER2-positive breast cancer. Yiwen You, et al. Drug Deliv. 2018;25(1):448-460. PMC6058718, F6
Text mining of the figure suggests these Homo sapiens genes: MMP2, ERBB2, AKT1, AKT2, AKT3, PIK3CA, PIK3CB, PIK3CD, PIK3CG, PIK3R3, PIK3R4, PIK3R5, PIK3R6, PIK3R1, PIK3R2

Caption: Molecular mechanism of MAHNP-DOX. MAHNP-DOX is cleaved extracellularly by MMP-2 and then DOX enters the cells, while the anti-HER2 peptide AHNP binds to HER2, inhibiting the HER2/PI3K/AKT signaling pathway and leading to cell arrest during G1 phase.
